Organism: Escherichia coli (strain 55989 / EAEC)

Sub-pathway: L-seryl-tRNA(Sec) from L-serine and tRNA(Sec)
Step 1 of 1: Serine--tRNA ligase, gene serS (EC55989_0938), UniProt B7LD85, EC 6.1.1.11
  tRNA(Ser) + L-serine + ATP = L-seryl-tRNA(Ser) + AMP + diphosphate + H(+) [RHEA:12292]
  tRNA(Sec) + L-serine + ATP = L-seryl-tRNA(Sec) + AMP + diphosphate + H(+) [RHEA:42580]
  Location: Cytoplasm
  Function: Catalyzes the attachment of serine to tRNA(Ser). Is also able to aminoacylate tRNA(Sec) with serine, to form the misacylated tRNA L-seryl-tRNA(Sec), which will be further converted into selenocysteinyl-tRNA(Sec).
  Evidence for the pathway: by sequence model

Sub-pathway: selenocysteinyl-tRNA(Sec) from L-seryl-tRNA(Sec) (bacterial route)
Step 1 of 1: L-seryl-tRNA(Sec) selenium transferase, gene selA (EC55989_4049), UniProt B7L708, EC 2.9.1.1
  L-seryl-tRNA(Sec) + selenophosphate + H(+) = L-selenocysteinyl-tRNA(Sec) + phosphate [RHEA:22728]
  Cofactors: pyridoxal 5'-phosphate
  Location: Cytoplasm
  Function: Converts seryl-tRNA(Sec) to selenocysteinyl-tRNA(Sec) required for selenoprotein biosynthesis.
  Evidence for the pathway: by sequence model

Pathway: selenocysteinyl-tRNA(Sec) biosynthesis (aminoacyl-trna biosynthesis) in Escherichia coli (strain 55989 / EAEC).
